MNXR189302: reaction in the MetaNetX namespace

Reaction: alpha-lactose = epilactose
Mass and charge balanced.
Compounds:
- alpha-lactose (MNXM1104434; chebi:36219), C12H22O11, charge 0, SMILES OC[C@H]1O[C@@H](O[C@H]2[C@H](O)[C@@H](O)[C@@H](O)O[C@@H]2CO)[C@H](O)[C@@H](O)[C@H]1O
- epilactose (MNXM43856; chebi:59563), C12H22O11, charge 0, SMILES OC[C@H]1O[C@@H](O[C@H]2[C@H](O)[C@H](O)C(O)O[C@@H]2CO)[C@H](O)[C@@H](O)[C@H]1O

The same reaction in each source database:
- ModelSEED rxn48147: LACT = 4-O-beta-D-galactopyranosyl-D-mannose
